lfng (ZFIN:ZDB-GENE-980605-16)
Organism: Danio rerio
Type: Gene Ontology causal activity model

Annotated activities:
- lfng acts causally upstream of or within hypochord development [mutant phenotype: PMID 14518000]
- lfng acts causally upstream of or within negative regulation of neuron differentiation [mutant phenotype: PMID 19553285]
- lfng acts causally upstream of or within fin regeneration [mutant phenotype: PMID 23344707]